Pathway: malonyl-CoA biosynthesis
Organism: Sinorhizobium medicae (strain WSM419) (Ensifer medicae)

Class: Lipid metabolism

Sub-pathway: malonyl-CoA from acetyl-CoA
Step 1 of 1: Acetyl-coenzyme A carboxylase carboxyl transferase subunit alpha, gene accA (Smed_2568), UniProt A6UCL8, EC 2.1.3.15
  N(6)-carboxybiotinyl-L-lysyl-[protein] + acetyl-CoA = N(6)-biotinyl-L-lysyl-[protein] + malonyl-CoA [RHEA:54728]
  Location: Cytoplasm
  Evidence for the pathway: by sequence model
Step 1 of 1: Acetyl-coenzyme A carboxylase carboxyl transferase subunit beta, gene accD (Smed_3239), UniProt A6UEI3, EC 2.1.3.15
  N(6)-carboxybiotinyl-L-lysyl-[protein] + acetyl-CoA = N(6)-biotinyl-L-lysyl-[protein] + malonyl-CoA [RHEA:54728]
  Location: Cytoplasm
  Function: Component of the acetyl coenzyme A carboxylase (ACC) complex. Biotin carboxylase (BC) catalyzes the carboxylation of biotin on its carrier protein (BCCP) and then the CO(2) group is transferred by the transcarboxylase to acetyl-CoA to form malonyl-CoA.
  Evidence for the pathway: by sequence model
